Arfgef2 (MGI:MGI:2139354)
Organism: Mus musculus
Type: Gene Ontology causal activity model

Annotated activities:
- Arfgef2 has guanyl-nucleotide exchange factor activity [sequence orthology: GO_REF:0000008]
- Arfgef2 acts causally upstream of or within intracellular signal transduction [sequence orthology: GO_REF:0000008]
Other statements:
- Arfgef2 (located in Golgi membrane) [sequence orthology: GO_REF:0000008]
- Arfgef2 (located in cytosol) [sequence orthology: GO_REF:0000008]
- Arfgef2 (located in membrane) [sequence orthology: GO_REF:0000008]